Organism: Mus musculus
Source: miRTarBase
Content: experimentally tested microRNA to target interactions; genes are those of the organism named

Repressed targets with strong evidence (1):
- Arg1 (arginase, liver): Microarray, Quantitative proteomic approach, Western blot; PMID 19878148

microRNA: mmu-miR-382-3p
